# 19(R)-OH-PGE2
Type: metabolite

Targets:
EP2 receptor [PTGER2] (agonist, full agonist; pKi 5.9; human; PMID 8078484)
EP2 receptor [Ptger2] (agonist, full agonist; pKi 6.8; rat; PMID 9537820)
EP4 receptor [Ptger4] (agonist, full agonist; pKi 7.5; rat; PMID 9537820)